Candidate Homo sapiens genes, from OCR of the figure and alias matching: PIN1, ABI2, ABI3, TERF1, ABI1

Caption: Interactions between ABA and auxin signaling pathways during elaboration of the Arabidopsis root system. This diagram is restricted to genes mentioned in the text and does not include all ABA or auxin signaling genes. Downward arrows do not imply a simple linear pathway, but are rather used to group genes according to function. Crosstalk between the ABA and auxin signaling pathways are indicated by arrows, signifying a positive interaction, and blocked lines, signifying a negative interaction. When evidence for crosstalk is based on treatment with exogenous ABA or IAA, and a specific gene mediating this activity is unknown, the arrows originate from the hormone name, rather than a gene name. Orange arrows indicate interactions originating from the ABA pathway. Blue arrows indicate connections originating from the Auxin pathway. The red arrow indicates a connection between ABA and Auxin signaling components that may be independent of their function in ABA or Auxin signaling. ABI2 regulates the nitrate transport function of AtNRT1.1/AtNPF6.3, but its effect on auxin transport is unknown []. AtRAC7/ROP9 is not included in this diagram, although it is clearly involved in ABA/Auxin crosstalk, because its role connecting these pathways may be context dependent [,].
Paper: Abscisic Acid: Hidden Architect of Root System Structure. Jeanne M. Harris. Plants (Basel). 2015 Sep;4(3):548-572. PMC4844405, Figure 2
Pathway figure: Interactions between ABA and auxin signaling pathways during elaboration of the Arabidopsis root system
